Caption: A model depicting the DNA damage response pathway inducing disease-related phenotypes in T cells in rheumatoid arthritis. RA risk factors, including viral infection, environmental events, and genetic factors lead to defective DDR signals in T cells, and the inadequate DDR responsiveness subsequently alters T cell functionality in multiple aspects. First, deficiency in DNA repair influences T cell survival resulting in a lower apoptotic threshold. Second, DDR is implicated in the metabolic regulation of RA-associated T cells. Moreover, an impaired DDR response biases T cell differentiation to inflammatory effector T cells. Therefore, DDR deficiency in RA-associated T cells represents a key mechanism for the pathogenesis of RA with transitional genetic and environmental factors to RA pathogenesis-related T cell dysfunction.
Paper: DNA Damage Response Signals Transduce Stress From Rheumatoid Arthritis Risk Factors Into T Cell Dysfunction. Lan Shao. Front Immunol. 2018;9:3055. PMC6306440, Figure 2
Pathway figure: A model depicting the DNA damage response pathway inducing disease-related phenotypes in T cells in rheumatoid arthritis
